Ruta metabólica de la síntesis de los ácidos grasos (PW125946)

Organism: human
Category: Metabolic

Description:
La síntesis de ácidos grasos incluye la condensación de unidades de dos carbonos bajo la forma de acetil-CoA para formar largas cadenas hidrocarbonadas en una serie de reacciones. El complejo sintasa de ácidos grasos lleva a cabo estas reacciones, que requieren NADPH como reductor. Los ácidos grasos están unidos en forma covalente a la proteína transportadora de acilo (ACP) durante su síntesis

Proteins:
5'-nucleotidase (NT5E, P21589); Atrial natriuretic peptide receptor 1 (NPR1, P16066)

Compounds and other labels in the diagram:
1-Methylhistidine; 	 3,5,7,9,11,13,15-Heptaoxo-hexadecanoyl-[acp]; 6-Methylcoumarin;  a [histone]-L-lysine; ATP-dependent DNA helicase; DNA-directed RNA polymerase omega protein;  fused chorismate mutase T/prephenate dehydrogenase; global sRNA chaperone; HF-I, host factor for RNA phage Q β replication; Uric acid